Pathway figure: Unraveling Adaptation in Eukaryotic Pathways: Lessons from Protocells
Paper: Unraveling Adaptation in Eukaryotic Pathways: Lessons from Protocells. Giovanna De Palo, et al. PLoS Comput Biol. 2013 Oct;9(10):e1003300. PMC3812047, F1

Caption: (a) Bacterial chemotaxis. Attractant molecules bind to chemoreceptors, which cluster due to adapter protein CheW and kinase CheA, responsible for phosphorylation of CheY and hence regulation of the flagellar motors. CheR and CheB (activated by CheA) mediate adaptation by methylating and demethylating receptors, respectively . (b) Dictyostelium chemotaxis, as related to the production and sensing of cAMP. After the binding of cAMP to the receptor, the G-protein complex dissociates and RasG protein is activated , . The adenylyl cyclase (AC), possibly through the pathway , , is activated, and produces cAMP, secreted for cell aggregation. The concentration of cAMP is also increased through ERK2, which inhibits the phosphodiesterase (PDE) RegA, in turn hydrolyzing cAMP. This pathway is inhibited by PKA, activated by cAMP , , . (c) Photo-transduction. Light activates rhodopsin () and, following a G-protein cascade, phosphodiesterase hydrolyzes cGMP. At low PDE levels (in the dark), cGMP allows the influx of through cyclic nucleotide-gated channels (CNGC). Adaptation is mediated via -dependent feedback loops: inhibition of GC, phosphorylation of , and CNGC . (d) Olfactory-transduction. Odorant binds to the G-protein coupled olfactory receptor, activating AC to produce cAMP, causing the opening of CNGC. The influx of opens chloride channels to amplify signal. Several -dependent feedback mechanisms mediate adaptation: inhibition of AC, CNGC and cAMP , . (central panel) Response of an adaptive system to a step stimulus, and characteristic features considered here, with and .
